MNXR201602: reaction in the MetaNetX namespace

Reaction: acetyl-CoA + 5-aminomethyl-dUMP in DNA = 5-acetylaminomethyl-dUMP in DNA + CoA
Not balanced or not checked.

The same reaction in each source database:
- Rhea 71563: 5-aminomethyl-dUMP in DNA + acetyl-CoA = 5-acetylaminomethyl-dUMP in DNA + CoA + H(+)
